Reaction: NAD+ + H2O + 1-Hydroxy-2-naphthaldehyde <-> NADH + H+ + 1-Hydroxy-2-naphthoate (SABIO-RK)